Possible Homo sapiens genes, matched automatically to the figure's text: AKT2, LCMT1, PDK1, RAB27A

Caption: Proposed mechanism for MTX-induced melanosome transport in melanoma. PP2A is a trimeric serine/threonine phosphatase that contains the regulatory subunit B, which is recruited by a C-A dimer composed of the catalytic subunit C (PP2AC) and structural subunit A. Recruitment occurs when C is carboxyl-methylated on the terminal Leu309, resulting in the assembly of the active PP2A trimer. Reversible PP2A methylation is catalyzed by two conserved PP2A-specific enzymes: leucine carboxyl methyltransferase (LCMT-1) and PP2A methylesterase (PME-1). Because LCMT1 is a specific S-adenosyl-L-methionine (SAM)-dependent methyltransferase, the treatment of melanoma cells with MTX may result in the inhibition of the PP2A assembly. The left branch, corresponding with KIF3 activation, is hypothetical and inspired by the insulin-stimulated GLUT4 vesicle translocation process. If an atypical PKC does activate KIF3 in melanoma, UCN-01 treatment would result in the disruption of MTX-stimulated microtubule and actin-dependent melanosome transport because PDK1 is positioned upstream of the Akt and PKC pathways []. Green arrows represent MTX-activated pathways, whereas red lines indicate the site of action for the assayed drugs UCN-01 and IAKT.
Paper: Suppression of Antifolate Resistance by Targeting the Myosin Va Trafficking Pathway in Melanoma. María Piedad Fernández-Pérez, et al. Neoplasia. 2013 Jul;15(7):826-839. PMC3689245, Figure 7
Pathway figure: Proposed mechanism for MTX-induced melanosome transport in melanoma
